Reactive Oxygen Species (part 3 of 19)
Homo sapiens, Comparative Toxicogenomics Database, MeSH D017382

- [[Bortezomib co-treated with Vorinostat] results in increased abundance of Reactive Oxygen Species] which results in increased phosphorylation of and results in increased activity of MAPK10 protein (PMID 15173093)
- 1,2-Dihydroxybenzene-3,5-Disulfonic Acid Disodium Salt inhibits the reaction [[Apigenin results in increased abundance of Reactive Oxygen Species] which results in increased phosphorylation of and results in increased activity of MAPK3 protein] (PMID 19647729)
- acetovanillone inhibits the reaction [[Lipopolysaccharides results in increased abundance of Reactive Oxygen Species] which results in increased phosphorylation of MAPK3 protein] (PMID 21391979)
- Acetylcysteine inhibits the reaction [[Lipopolysaccharides results in increased abundance of Reactive Oxygen Species] which results in increased phosphorylation of MAPK3 protein] (PMID 21391979)
- [Apigenin results in increased abundance of Reactive Oxygen Species] which results in increased phosphorylation of and results in increased activity of MAPK3 protein (PMID 19647729)
- [Arsenic results in increased abundance of Reactive Oxygen Species] which results in increased phosphorylation of and results in increased activity of MAPK3 protein (PMID 21687637)
- diphenyleneiodonium inhibits the reaction [[Arsenic results in increased abundance of Reactive Oxygen Species] which results in increased phosphorylation of and results in increased activity of MAPK3 protein] (PMID 21687637)
- diphenyleneiodonium inhibits the reaction [[Lipopolysaccharides results in increased abundance of Reactive Oxygen Species] which results in increased phosphorylation of MAPK3 protein] (PMID 21391979)
- [Lipopolysaccharides results in increased abundance of Reactive Oxygen Species] which results in increased phosphorylation of MAPK3 protein (PMID 21391979)
- Reactive Oxygen Species affects the reaction [2,3,5-(triglutathion-S-yl)hydroquinone results in increased phosphorylation of and results in increased activity of MAPK3 protein] (PMID 21135414)
- Reactive Oxygen Species affects the reaction [Tetradecanoylphorbol Acetate results in increased phosphorylation of MAPK3 protein] (PMID 19804834)
- acetovanillone inhibits the reaction [[Lipopolysaccharides results in increased abundance of Reactive Oxygen Species] which results in increased phosphorylation of MAPK8 protein] (PMID 21391979)
- Acetylcysteine inhibits the reaction [[Lipopolysaccharides results in increased abundance of Reactive Oxygen Species] which results in increased phosphorylation of MAPK8 protein] (PMID 21391979)
- [[Bortezomib co-treated with Butyrates] results in increased abundance of Reactive Oxygen Species] which results in increased phosphorylation of and results in increased activity of MAPK8 protein (PMID 15173093)
- [[Bortezomib co-treated with Vorinostat] results in increased abundance of Reactive Oxygen Species] which results in increased phosphorylation of and results in increased activity of MAPK8 protein (PMID 15173093)
- diphenyleneiodonium inhibits the reaction [[Lipopolysaccharides results in increased abundance of Reactive Oxygen Species] which results in increased phosphorylation of MAPK8 protein] (PMID 21391979)
- [Lipopolysaccharides results in increased abundance of Reactive Oxygen Species] which results in increased phosphorylation of MAPK8 protein (PMID 21391979)
- Reactive Oxygen Species affects the reaction [2,3,5-(triglutathion-S-yl)hydroquinone results in increased phosphorylation of and results in increased activity of MAPK8 protein] (PMID 21135414)
- acetovanillone inhibits the reaction [[Lipopolysaccharides results in increased abundance of Reactive Oxygen Species] which results in increased phosphorylation of MAPK9 protein] (PMID 21391979)
- Acetylcysteine inhibits the reaction [[Lipopolysaccharides results in increased abundance of Reactive Oxygen Species] which results in increased phosphorylation of MAPK9 protein] (PMID 21391979)
- diphenyleneiodonium inhibits the reaction [[Lipopolysaccharides results in increased abundance of Reactive Oxygen Species] which results in increased phosphorylation of MAPK9 protein] (PMID 21391979)
- [Lipopolysaccharides results in increased abundance of Reactive Oxygen Species] which results in increased phosphorylation of MAPK9 protein (PMID 21391979)
- Reactive Oxygen Species affects the reaction [2,3,5-(triglutathion-S-yl)hydroquinone results in increased phosphorylation of and results in increased activity of MAPK9 protein] (PMID 21135414)
- [[Reactive Oxygen Species results in increased oxidation of dimethylselenide] which results in increased expression of PICART1 mRNA] which results in decreased expression of MARVELD1 mRNA (PMID 33656867)
- [[Bortezomib co-treated with Butyrates] results in increased abundance of Reactive Oxygen Species] which results in decreased expression of MCL1 protein (PMID 15173093)
- [[Bortezomib co-treated with Vorinostat] results in increased abundance of Reactive Oxygen Species] which results in decreased expression of MCL1 protein (PMID 15173093)
- [[Reactive Oxygen Species results in increased oxidation of dimethylselenide] which results in decreased expression of THY1-AS1 mRNA] which results in increased expression of MEX3B mRNA (PMID 33656867)
- [[Reactive Oxygen Species results in increased oxidation of dimethylselenide] which results in increased expression of PICART1 mRNA] which results in increased expression of MEX3B mRNA (PMID 33656867)
- MFN2 protein inhibits the reaction [TNF protein results in increased chemical synthesis of Reactive Oxygen Species] (PMID 24898700)
- MIR497 affects the abundance of Reactive Oxygen Species (PMID 21878650)
- [Antimycin A results in increased abundance of Reactive Oxygen Species] which results in increased activity of MMP2 protein (PMID 11929863)
- [Rotenone results in increased abundance of Reactive Oxygen Species] which results in increased activity of MMP2 protein (PMID 11929863)
- Reactive Oxygen Species affects the reaction [Tetradecanoylphorbol Acetate results in increased activity of MMP9 protein] (PMID 19804834)
- [[Reactive Oxygen Species results in increased oxidation of dimethylselenide] which results in increased expression of PINCR mRNA] which results in decreased expression of MPP6 mRNA (PMID 33656867)
- MT2A protein inhibits the reaction [Hydrogen Peroxide results in increased abundance of Reactive Oxygen Species] (PMID 19433272)
- MT2A protein inhibits the reaction [Rotenone results in increased abundance of Reactive Oxygen Species] (PMID 16402917)
- MT2A protein inhibits the reaction [tert-Butylhydroperoxide results in increased abundance of Reactive Oxygen Species] (PMID 16402917)
- [Sirolimus results in decreased phosphorylation of MTOR protein] which results in decreased chemical synthesis of Reactive Oxygen Species (PMID 20680277)
- Chalcone promotes the reaction [MYC protein results in increased abundance of Reactive Oxygen Species] (PMID 20620131)
- MYC protein inhibits the reaction [Cisplatin results in increased abundance of Reactive Oxygen Species] (PMID 17628013)
- MYC protein inhibits the reaction [Staurosporine results in increased abundance of Reactive Oxygen Species] (PMID 17628013)
- MYC protein results in increased abundance of Reactive Oxygen Species (PMID 20620131)
- [N-(4-(1-benzoylpiperidin-4-yl)butyl)-3-(pyridin-3-yl)acrylamide binds to and results in decreased activity of NAMPT protein] which results in increased abundance of Reactive Oxygen Species (PMID 20133848)
- Homocysteine promotes the reaction [NCF1 protein results in increased abundance of Reactive Oxygen Species] (PMID 17586618)
- NCF1 protein affects the reaction [chromium hexavalent ion results in increased abundance of Reactive Oxygen Species] (PMID 21742780)
- NCF2 mutant form inhibits the reaction [Arsenic Trioxide results in increased abundance of Reactive Oxygen Species] (PMID 22532027)
- ND5 gene mutant form results in increased abundance of Reactive Oxygen Species (PMID 31669237)
- ND6 gene mutant form results in increased abundance of Reactive Oxygen Species (PMID 31669237)
- NEIL1 protein results in decreased susceptibility to Reactive Oxygen Species (PMID 26134572)
- [Sodium Chloride results in increased abundance of Reactive Oxygen Species] which results in increased activity of NFAT5 protein (PMID 16303854)
- NFE2L1 protein results in decreased abundance of Reactive Oxygen Species (PMID 33838154)
- Acetylcysteine inhibits the reaction [NFE2L2 protein affects the reaction [Silver results in increased abundance of Reactive Oxygen Species]] (PMID 22546375)
- Acetylcysteine inhibits the reaction [[Sulfasalazine results in increased abundance of Reactive Oxygen Species] which results in increased expression of and results in increased localization of NFE2L2 protein] (PMID 19234301)
- [Glutathione deficiency results in increased abundance of Reactive Oxygen Species] which results in increased activity of NFE2L2 protein (PMID 21728338)
- NFE2L2 mutant form inhibits the reaction [Berberine inhibits the reaction [Glucose results in increased abundance of Reactive Oxygen Species]] (PMID 23954465)
- NFE2L2 protein affects the reaction [Silver results in increased abundance of Reactive Oxygen Species] (PMID 22546375)
- NFE2L2 protein inhibits the reaction [Arsenic Trioxide results in increased abundance of Reactive Oxygen Species] (PMID 21327864)
- NFE2L2 protein inhibits the reaction [Ethanol results in increased abundance of Reactive Oxygen Species] (PMID 23994065)
- NFE2L2 protein promotes the reaction [Ketoconazole inhibits the reaction [Benzo(a)pyrene results in increased abundance of Reactive Oxygen Species]] (PMID 21753779)
- NFE2L2 protein promotes the reaction [Ketoconazole inhibits the reaction [TNF protein results in increased abundance of Reactive Oxygen Species]] (PMID 21753779)
- [Sulfasalazine results in increased abundance of Reactive Oxygen Species] which results in increased expression of and results in increased localization of NFE2L2 protein (PMID 19234301)
- NGB protein inhibits the reaction [Paraquat results in increased abundance of Reactive Oxygen Species] (PMID 23508993)
- [diphenyleneiodonium results in decreased activity of NOX1 protein] inhibits the reaction [2-amino-1-methyl-6-phenylimidazo(4,5-b)pyridine results in increased abundance of Reactive Oxygen Species] (PMID 22307971)
- NOX1 protein affects the abundance of Reactive Oxygen Species (PMID 22307971)
- NOX1 protein affects the reaction [2-amino-1-methyl-6-phenylimidazo(4,5-b)pyridine results in increased abundance of Reactive Oxygen Species] (PMID 22307971)
- NOX4 mutant form inhibits the reaction [TNF protein results in increased abundance of Reactive Oxygen Species] (PMID 22433871)
- NOX4 protein results in increased chemical synthesis of Reactive Oxygen Species (PMID 27286880)
- NR1I3 mRNA results in decreased abundance of Reactive Oxygen Species (PMID 32428594)
- NRF1 mutant form promotes the reaction [Benzo(a)pyrene results in increased abundance of Reactive Oxygen Species] (PMID 21401886)
- ODC1 protein inhibits the reaction [dibenzoylmethane results in increased abundance of Reactive Oxygen Species] (PMID 21523861)
- PAK1 protein promotes the reaction [VEGFA protein results in increased abundance of Reactive Oxygen Species] (PMID 12855698)
- [2,3,5-(triglutathion-S-yl)hydroquinone results in increased abundance of Reactive Oxygen Species] which results in increased activity of PARP1 protein (PMID 24752504, 28525621, 31165168)
- [Acetylcysteine affects the abundance of Reactive Oxygen Species] inhibits the reaction [sodium arsenite results in increased cleavage of PARP1 protein] (PMID 24100277)
- cyanidin inhibits the reaction [[PDGFA protein binds to PDGFB protein] which results in increased abundance of Reactive Oxygen Species] (PMID 16921400)
- delphinidin inhibits the reaction [[PDGFA protein binds to PDGFB protein] which results in increased abundance of Reactive Oxygen Species] (PMID 16921400)
- malvidin inhibits the reaction [[PDGFA protein binds to PDGFB protein] which results in increased abundance of Reactive Oxygen Species] (PMID 16921400)
- peonidin inhibits the reaction [[PDGFA protein binds to PDGFB protein] which results in increased abundance of Reactive Oxygen Species] (PMID 16921400)
- PDGFB protein results in increased abundance of Reactive Oxygen Species (PMID 11710721)
- PDGFRB protein results in decreased abundance of Reactive Oxygen Species (PMID 29857117)
- SNCA gene inhibits the reaction [PDR-1 mutant form promotes the reaction [manganese chloride results in increased abundance of Reactive Oxygen Species]] (PMID 24452053)
- [Reactive Oxygen Species results in increased oxidation of dimethylselenide] which results in increased expression of PICART1 mRNA (PMID 33656867)
- [[Reactive Oxygen Species results in increased oxidation of dimethylselenide] which results in increased expression of PICART1 mRNA] which results in increased expression of SAMD14 mRNA (PMID 33656867)
- [[Reactive Oxygen Species results in increased oxidation of dimethylselenide] which results in increased expression of PICART1 mRNA] which results in increased expression of SHF mRNA (PMID 33656867)
- [[Reactive Oxygen Species results in increased oxidation of dimethylselenide] which results in increased expression of PICART1 mRNA] which results in increased expression of SRCIN1 mRNA (PMID 33656867)
- Acetylcysteine promotes the reaction [PIK3R1 protein modified form inhibits the reaction [butylphen results in increased abundance of Reactive Oxygen Species]] (PMID 28836394)
- Acetylcysteine promotes the reaction [PIK3R1 protein modified form inhibits the reaction [hydroquinone results in increased abundance of Reactive Oxygen Species]] (PMID 28836394)
- PIK3R1 protein modified form inhibits the reaction [butylphen results in increased abundance of Reactive Oxygen Species] (PMID 28836394)
- PIK3R1 protein modified form inhibits the reaction [hydroquinone results in increased abundance of Reactive Oxygen Species] (PMID 28836394)
- [Reactive Oxygen Species results in increased oxidation of dimethylselenide] which results in increased expression of PINCR mRNA (PMID 33656867)
- [[Reactive Oxygen Species results in increased oxidation of dimethylselenide] which results in increased expression of PINCR mRNA] which results in increased expression of ZNF503 mRNA (PMID 33656867)
- [[Reactive Oxygen Species results in increased oxidation of dimethylselenide] which results in increased expression of PINCR mRNA] which results in increased expression of ZNF662 mRNA (PMID 33656867)
- PINK1 gene mutant form results in increased chemical synthesis of Reactive Oxygen Species (PMID 20547144)
- Reactive Oxygen Species affects the reaction [PLD1 protein promotes the reaction [cobaltous chloride results in increased expression of PTGS2 protein]] (PMID 17640750)
- [[15-deoxyprostaglandin J2 results in increased activity of PPARG protein] which results in decreased expression of SOD2 protein] which results in increased abundance of Reactive Oxygen Species (PMID 23964924)
- [2-chloro-5-nitrobenzanilide binds to and results in decreased activity of PPARG protein] inhibits the reaction [Troglitazone results in increased abundance of Reactive Oxygen Species] (PMID 22108328)
- 2-chloro-5-nitrobenzanilide inhibits the reaction [[[15-deoxyprostaglandin J2 results in increased activity of PPARG protein] which results in decreased expression of SOD2 protein] which results in increased abundance of Reactive Oxygen Species] (PMID 23964924)
- Acetylcysteine inhibits the reaction [[[15-deoxyprostaglandin J2 results in increased activity of PPARG protein] which results in decreased expression of SOD2 protein] which results in increased abundance of Reactive Oxygen Species] (PMID 23964924)
- Reactive Oxygen Species affects the reaction [Tetradecanoylphorbol Acetate results in increased expression of PPARG protein] (PMID 16945329)
- Acetylcysteine inhibits the reaction [[frenolicin B results in decreased activity of PRDX1 protein] which results in increased abundance of Reactive Oxygen Species] (PMID 30661989)
- [frenolicin B results in decreased activity of PRDX1 protein] which results in increased abundance of Reactive Oxygen Species (PMID 30661989)
- PRDX1 protein results in decreased abundance of Reactive Oxygen Species (PMID 27517622)
- PRDX6 protein inhibits the reaction [Cisplatin results in increased abundance of Reactive Oxygen Species] (PMID 21166495)
- PRKAA1 protein affects the abundance of Reactive Oxygen Species (PMID 19442239, 21145922)
- PRKAA1 protein affects the reaction [Metformin inhibits the reaction [Glucose deficiency results in increased chemical synthesis of Reactive Oxygen Species]] (PMID 16380484)
- PRKAA1 protein affects the reaction [Ribonucleosides inhibits the reaction [Glucose deficiency results in increased chemical synthesis of Reactive Oxygen Species]] (PMID 16380484)
- PRKAA1 protein affects the reaction [Rosiglitazone inhibits the reaction [Glucose results in increased abundance of Reactive Oxygen Species]] (PMID 17916771)
- PRKAA2 protein affects the abundance of Reactive Oxygen Species (PMID 21145922)
- [Pt(O,O'-acac)(gamma-acac)(DMS) results in increased abundance of Reactive Oxygen Species] which results in increased activity of PRKCD protein (PMID 21420390)
- [Pt(O,O'-acac)(gamma-acac)(DMS) results in increased abundance of Reactive Oxygen Species] which results in increased activity of PRKCE protein (PMID 21420390)
- PRKN protein inhibits the reaction [Dopamine results in increased abundance of Reactive Oxygen Species] (PMID 15198987)
- PRKN protein results in decreased abundance of Reactive Oxygen Species (PMID 15198987, 31926197)
- [[Copper binds to PRNP protein] which results in increased reduction of Copper] which results in increased abundance of Reactive Oxygen Species (PMID 19697239)
- [[[Copper binds to PRNP protein] which results in increased reduction of Copper] which results in increased abundance of Reactive Oxygen Species] which results in increased cleavage of PRNP protein (PMID 19697239)
- PRODH protein affects the abundance of Reactive Oxygen Species (PMID 16303758)
- Troglitazone affects the reaction [PRODH protein affects the abundance of Reactive Oxygen Species] (PMID 16303758)
- PTGES3 protein affects the reaction [Benzo(a)pyrene results in increased abundance of Reactive Oxygen Species] (PMID 30204910)
- [acenaphthenequinone results in increased chemical synthesis of Reactive Oxygen Species] which affects the expression of PTGS2 protein (PMID 17082565)
- Reactive Oxygen Species affects the reaction [Tetradecanoylphorbol Acetate results in increased expression of PTGS2 protein] (PMID 19804834)
- Anethole Trithione inhibits the reaction [Reactive Oxygen Species results in increased phosphorylation of PTK2 protein] (PMID 11213483)
- PTMA protein alternative form results in decreased abundance of Reactive Oxygen Species (PMID 19442654)
- Anethole Trithione inhibits the reaction [Reactive Oxygen Species results in increased phosphorylation of PXN protein] (PMID 11213483)
- RAC1 protein mutant form inhibits the reaction [TNF protein results in increased abundance of Reactive Oxygen Species] (PMID 10973919)
- RAC1 protein promotes the reaction [TNF protein results in increased abundance of Reactive Oxygen Species] (PMID 10973919)
- RAC1 protein results in increased abundance of Reactive Oxygen Species (PMID 12719791)
- Androgens affects the reaction [Reactive Oxygen Species results in increased activity of RALA protein] (PMID 16964283)
- RNF7 protein inhibits the reaction [1-Methyl-4-phenylpyridinium results in increased abundance of Reactive Oxygen Species] (PMID 17240529)
- S100A7 protein results in increased abundance of Reactive Oxygen Species (PMID 18194266)
- Catechin inhibits the reaction [S100B protein results in increased abundance of Reactive Oxygen Species] (PMID 17103373)
- Quercetin inhibits the reaction [S100B protein results in increased abundance of Reactive Oxygen Species] (PMID 17103373)
- S100B protein results in increased abundance of Reactive Oxygen Species (PMID 17103373)
- TP53 protein promotes the reaction [Reactive Oxygen Species results in increased expression of SCO2 mRNA] (PMID 21042727)
- SELENOK protein affects the abundance of Reactive Oxygen Species (PMID 16962588)
- [cobaltous chloride results in increased chemical synthesis of Reactive Oxygen Species] which results in decreased expression of SERPINH1 mRNA (PMID 13679210)
- SIRT3 protein inhibits the reaction [Particulate Matter results in increased abundance of Reactive Oxygen Species] (PMID 27125970)
- ferrous sulfate promotes the reaction [SNCA protein results in increased abundance of Reactive Oxygen Species] (PMID 27424009)
- SNCA protein results in increased abundance of Reactive Oxygen Species (PMID 27424009)
- SOD1 protein inhibits the reaction [TGFB1 protein results in increased abundance of Reactive Oxygen Species] (PMID 22129737)
- Sodium Selenite promotes the reaction [Reactive Oxygen Species results in increased activity of SOD1 protein] (PMID 16424399)
- Sodium Selenite promotes the reaction [Reactive Oxygen Species results in increased expression of SOD1 mRNA] (PMID 16424399)
- [6-hydroxy-2,5,7,8-tetramethylchroman-2-carboxylic acid results in decreased abundance of Reactive Oxygen Species] which results in decreased expression of SOD2 mRNA (PMID 22429591)
- [Acetylcysteine results in decreased abundance of Reactive Oxygen Species] which results in decreased expression of SOD2 mRNA (PMID 22429591)
- [Arachidonic Acid results in increased abundance of Reactive Oxygen Species] which results in increased expression of SOD2 (PMID 12031898)
- Reactive Oxygen Species affects the reaction [TNF protein results in increased expression of SOD2] (PMID 11264281)
- SOD2 protein affects the abundance of Reactive Oxygen Species (PMID 18829485)
- SOD2 protein inhibits the reaction [epigallocatechin gallate analog results in increased abundance of Reactive Oxygen Species] (PMID 16115949)
- SOD2 protein inhibits the reaction [Glucose results in increased chemical synthesis of Reactive Oxygen Species] (PMID 14514642)
- SOD2 protein inhibits the reaction [LAQ824 results in increased abundance of Reactive Oxygen Species] (PMID 18852132)
- SOD2 protein inhibits the reaction [Rosiglitazone results in increased abundance of Reactive Oxygen Species] (PMID 23964924)
- SOD2 protein inhibits the reaction [TNF protein results in increased chemical synthesis of Reactive Oxygen Species] (PMID 16644673)
- SOD2 protein results in decreased abundance of Reactive Oxygen Species (PMID 12361705, 15855331, 22429591)
- SOD2 protein results in decreased susceptibility to Reactive Oxygen Species (PMID 15855331)
- SOD2 protein results in increased abundance of Reactive Oxygen Species (PMID 15683720)
- [Tetradecanoylphorbol Acetate results in increased abundance of Reactive Oxygen Species] which results in increased abundance of SOD2 (PMID 21705328)
- [TNF protein results in increased expression of SOD2 mRNA] which results in decreased chemical synthesis of Reactive Oxygen Species (PMID 20351780)
- TP53 protein promotes the reaction [Reactive Oxygen Species results in increased expression of SOD2 protein] (PMID 21042727)
- [Pt(O,O'-acac)(gamma-acac)(DMS) results in increased abundance of Reactive Oxygen Species] which results in increased phosphorylation of SRC protein (PMID 21420390)
- STC1 affects the reaction [Sorafenib results in increased abundance of Reactive Oxygen Species] (PMID 25370841)
- STK17A protein results in increased abundance of Reactive Oxygen Species (PMID 21489989)
- [Arsenic Trioxide results in increased abundance of Reactive Oxygen Species] which results in decreased expression of TERT mRNA (PMID 18336854)
- [monomethylarsonous acid results in increased abundance of Reactive Oxygen Species] which results in decreased expression of TERT mRNA (PMID 18336854)
- Acetylcysteine inhibits the reaction [TGFB1 protein results in increased abundance of Reactive Oxygen Species] (PMID 30543783)
- delphinidin inhibits the reaction [TGFB1 results in increased abundance of Reactive Oxygen Species] (PMID 30365941)
- Lovastatin inhibits the reaction [TGFB1 protein results in increased abundance of Reactive Oxygen Species] (PMID 22129737)
- methyl ferulate inhibits the reaction [TGFB1 protein results in increased abundance of Reactive Oxygen Species] (PMID 30543783)
- Probucol inhibits the reaction [TGFB1 protein results in increased abundance of Reactive Oxygen Species] (PMID 22129737)
- TGFB1 protein results in increased abundance of Reactive Oxygen Species (PMID 11710721, 22129737, 30543783)
- TGFB1 results in increased abundance of Reactive Oxygen Species (PMID 30365941)
- [Tretinoin co-treated with TGFB1 protein] results in increased abundance of Reactive Oxygen Species (PMID 16242776)
- 6-hydroxy-2,5,7,8-tetramethylchroman-2-carboxylic acid inhibits the reaction [THPO protein results in increased abundance of Reactive Oxygen Species] (PMID 20523355)
- Acetylcysteine inhibits the reaction [THPO protein results in increased abundance of Reactive Oxygen Species] (PMID 20523355)
- THPO protein results in increased abundance of Reactive Oxygen Species (PMID 20523355)
- [Reactive Oxygen Species results in increased oxidation of dimethylselenide] which results in decreased expression of THY1-AS1 mRNA (PMID 33656867)
- [[Reactive Oxygen Species results in increased oxidation of dimethylselenide] which results in decreased expression of THY1-AS1 mRNA] which results in increased expression of ZNF37A mRNA (PMID 33656867)
- TP53 protein promotes the reaction [Reactive Oxygen Species results in increased expression of TIGAR mRNA] (PMID 21042727)
- 4-amino-5-(4-methylphenyl)-7-(tert-butyl)pyrazolo(3,4-d)pyrimidine inhibits the reaction [TNF protein results in increased abundance of Reactive Oxygen Species] (PMID 19608869)
- Acetylcysteine inhibits the reaction [TNF protein results in increased abundance of Reactive Oxygen Species] (PMID 15161907, 23940760)
- alpha-Tocopherol inhibits the reaction [TNF protein results in increased abundance of Reactive Oxygen Species] (PMID 16750838)
- [cholix toxin, Vibrio cholerae co-treated with TNF protein] results in increased abundance of Reactive Oxygen Species (PMID 28087840)
- [Copper binds to Tobramycin] inhibits the reaction [TNF protein results in increased abundance of Reactive Oxygen Species] (PMID 23072509)
- diphenyleneiodonium inhibits the reaction [TNF protein results in increased abundance of Reactive Oxygen Species] (PMID 23940760)
- Ketoconazole inhibits the reaction [TNF protein results in increased abundance of Reactive Oxygen Species] (PMID 21753779)
- manganese(III)-tetrakis(4-benzoic acid)porphyrin inhibits the reaction [TNF protein results in increased abundance of Reactive Oxygen Species] (PMID 14973143)
- mangiferin inhibits the reaction [TNF protein results in increased abundance of Reactive Oxygen Species] (PMID 15161907)
- pyrrolidine dithiocarbamic acid inhibits the reaction [TNF protein results in increased abundance of Reactive Oxygen Species] (PMID 15161907)
- Resveratrol inhibits the reaction [TNF protein results in increased chemical synthesis of Reactive Oxygen Species] (PMID 10843709)
- Rosiglitazone inhibits the reaction [TNF protein results in increased chemical synthesis of Reactive Oxygen Species] (PMID 24898700)
- Rotenone inhibits the reaction [TNF protein results in increased abundance of Reactive Oxygen Species] (PMID 10973919)
- [sodium arsenite co-treated with TNF protein] results in increased chemical synthesis of Reactive Oxygen Species (PMID 9176145)
- sorbinil inhibits the reaction [TNF protein results in increased abundance of Reactive Oxygen Species] (PMID 21334316)
- TNF protein results in increased abundance of Reactive Oxygen Species (PMID 10802230, 10973919, 11264281)
- TNF protein results in increased chemical synthesis of Reactive Oxygen Species (PMID 10843709, 16644673, 24898700)
- Vitamin E inhibits the reaction [TNF protein results in increased abundance of Reactive Oxygen Species] (PMID 14973143)
- 6-hydroxy-2,5,7,8-tetramethylchroman-2-carboxylic acid inhibits the reaction [TNFSF10 protein results in increased abundance of Reactive Oxygen Species] (PMID 20971099)
- 6-hydroxy-2,5,7,8-tetramethylchroman-2-carboxylic acid inhibits the reaction [TNFSF10 protein results in increased chemical synthesis of Reactive Oxygen Species] (PMID 23711929)
- Acetylcysteine inhibits the reaction [TNFSF10 protein results in increased abundance of Reactive Oxygen Species] (PMID 20971099)
- Acetylcysteine inhibits the reaction [TNFSF10 protein results in increased chemical synthesis of Reactive Oxygen Species] (PMID 23711929)
- Ascorbic Acid inhibits the reaction [TNFSF10 protein results in increased chemical synthesis of Reactive Oxygen Species] (PMID 23711929)
- Plant Extracts inhibits the reaction [TNFSF10 protein results in increased abundance of Reactive Oxygen Species] (PMID 20971099)
- quercetin 3-O-beta-(2''-galloyl)-rhamnopyranoside inhibits the reaction [TNFSF10 protein results in increased chemical synthesis of Reactive Oxygen Species] (PMID 23711929)
- TNFSF10 protein results in increased abundance of Reactive Oxygen Species (PMID 20971099)
- TNFSF10 protein results in increased chemical synthesis of Reactive Oxygen Species (PMID 23711929)
